Quizalofop-P-tefuryl: biotransformation pathway (enviPath, EAWAG-SOIL)

The major route of degradation of Quizalofop-P-tefuryl under aerobic conditions proceeds via hydrolysis to form its corresponding acid, Quizalofop-acid (QUIZ) and alcohol, tetrahydrofurfuryl alcohol (THFA). Further degradation, under non-sterile conditions, proceeds by hydrolysis and hydroxylation to form 4-(6-chloroquinoxalin-2-yloxy)phenol (CQOP), 6-chloro-2-hydroxyquinoxaline (CHQ), 2-[4-(6-chloro-3-hydroxyquinoxalin-2-yl)oxy]phenoxypropionic acid (QUIZ-OH), 2,3-dihydroxy-6-chloroquinoxaline (CHHQ) and tetrahydrofuroic acid (THFAC). Ultimately, Quizalofop- P-tefuryl is mineralised to carbon dioxide. In addition a significant part of disappearance is caused by conversion into binding compounds (bound residues).